Regulon: MntR regulon
Species: Staphylococcus carnosus subsp. carnosus TM300
Database: RegPrecise 3
Biological process: Manganese homeostasis
Effector: Manganese ion, (Mn2+)
Regulator family: DtxR
Regulator locus tag: Sca_0276
Regulog: MntR - Staphylococcaceae
Regulator type: Transcription factor
Regulation mode: repressor
Size: 4 genes in 2 operons
Method: comparative genomics reconstruction; positions are relative to the first gene's start codon

Regulated operons:
- mntH. Site: TTTTTAGGTTGACCTAACTT at -76 (score 6.1). Genes: mntH (Sca_0731): Mn2+/Fe2+ transporter, NRAMP family.
- mntA-mntB-mntC. Site: AAATTAGGTTAGCCTAAAAA at -141 (score 6.2). Genes: mntA (Sca_0275): manganese ABC transport system ATPase component MntA; mntB (Sca_0274): manganese ABC transport system membrane protein MntB; mntC (Sca_0273): manganese ABC transport system substrate-binding protein MntC.
